Organism: Mus musculus
Source: CORUM
Cell line: HeLa cells
Purification: anti bait coimmunoprecipitation
Reference: PMID 9653148

Subunits (1):
- Notch1 (notch 1): Neurogenic locus notch homolog protein 1

Complex: Notch1(N-TM)-Notch1(N-EC) heterodimer complex
The Furine-like protease proteolytically processes Notch 1 precursor (p300) into an intracellular part (N-TM or p120) bound to the plasma membrane and into an extracellular part, N-EC or p200. Both parts form a heterodimeric complex able to bind the ligand Delta.
Synonyms: Notch1(p120)-Notch1(p200) heterodimer
Functions: protein binding; Notch signaling pathway
